Type: synthetic organic

Targets:
- ALK receptor tyrosine kinase [ALK] (inhibitor, inhibition; pIC50 9.3; human; PMID 19825801)
- Insulin-like growth factor I receptor [IGF1R] (inhibitor, inhibition; pIC50 8.7; human; PMID 19825801)
- Insulin-like growth factor I receptor [IGF1R] (inhibitor, inhibition; pKd 8.1; human; PMID 22037378)
- Insulin receptor [INSR] (inhibitor, inhibition; pIC50 8.8; human; PMID 19825801)
- ribosomal protein S6 kinase A1 [RPS6KA1] (inhibitor, inhibition; pIC50 5.8; human; PMID 19825801)

Ligand: GSK-1838705A